ICAM2 (intercellular adhesion molecule 2)
Signalling relations curated in SPIKE. Organism: Homo sapiens.

Interacts with: ITGB2 (IP) [PMID 16189514]